3-epi-6-deoxocathasterone,[reduced NADPH---hemoprotein reductase]:oxygen oxidoreductase (C-23-hydroxylating)
KEGG reaction R07792

Equation
3-epi-6-Deoxocathasterone + [Reduced NADPH---hemoprotein reductase] + Oxygen <=> 6-Deoxotyphasterol + [Oxidized NADPH---hemoprotein reductase] + H2O

Compounds
- H2O (C00001, H2O)
- Oxygen (C00007, O2)
- [Reduced NADPH---hemoprotein reductase] (C03024)
- [Oxidized NADPH---hemoprotein reductase] (C03161)
- 6-Deoxotyphasterol (C15801, C28H50O3)
- 3-epi-6-Deoxocathasterone (C16251, C28H50O2)

Substrate-product pairs
- 6-Deoxotyphasterol / 3-epi-6-Deoxocathasterone (RC02078)

Pathways
- Brassinosteroid biosynthesis (map00905)

Enzymes
- 22alpha-hydroxysteroid 23-monooxygenase (EC 1.14.14.147)

Orthologs
- 3-epi-6-deoxocathasterone 23-monooxygenase (CYP90C1, ROT3, K12637): Arabidopsis ROT3
- 3-epi-6-deoxocathasterone 23-monooxygenase (CYP90D1, K12638): Arabidopsis CYP90D1

Cross-references
- RHEA: 27324

References
- Ohnishi T et al. C-23 hydroxylation by Arabidopsis CYP90C1 and CYP90D1 reveals a novel shortcut in brassinosteroid biosynthesis. Plant Cell 18:3275-88 (2006) PMID:17138693
